The Simian Virus 5 (Parainfluenza Virus 5) SH (SV5-SH) Family (TC 1.A.103)

Transporter Classification Database family. Class 1: Channels/Pores; subclass 1.A: α-Type Channels.

The SV5-SH family consists of short (44 aa) proteins with one C-terminal TMS that form viroporins that transport monovalent cations (Hyser and Estes 2015).